A compound

[Properties]
* Formula: C27H42N7O20P3S
* Exact mass: 909.1418
* Mol weight: 909.65

[Reactions]
* Succinyl-CoA + Acetyl-CoA <=> CoA + this compound (R00829, EC 2.3.1.16, 2.3.1.174)
* Succinyl-CoA + 3-Oxoadipate <=> Succinate + this compound (R02990, EC 2.8.3.6)
* (3S)-3-Hydroxyadipyl-CoA + NAD+ <=> this compound + NADH + H+ (R06941, EC 1.1.1.157, 1.1.1.35)

[Pathways]
* Phenylalanine metabolism (map00360)
* Benzoate degradation (map00362)
* Caprolactam degradation (map00930)
* Metabolic pathways (map01100)
* Microbial metabolism in diverse environments (map01120)

[Modules]
* Phenylacetate degradation, phenylaxetate => acetyl-CoA/succinyl-CoA (M00878)

[Classification]
* Lipids > FA  Fatty acyls > FA07 Fatty esters > FA0705 Fatty acyl CoAs

This compound is 3-Oxoadipyl-CoA.
KEGG compound C02232
Also called: beta-Ketoadipyl-CoA

[Cross-references]
* PubChem: 5296
* ChEBI: 15490
* LIPIDMAPS: LMFA07050237
* J-GLOBAL: J2.735.654K
